Relations of Homo sapiens LRRC24 in Comparative Toxicogenomics Database, through Pathway Commons

LRRC24 is affected by benzo[a]pyrene [PMID 27901495]; cisplatin [PMID 27392435]; propanal [PMID 26079696]; sunitinib [PMID 31533062]; urethane [PMID 28818685]; valproic acid [PMID 29154799].